A drug group

Class
  Transporter inhibitor

Name of this drug group: SLC22A8 inhibitor
KEGG drug group DG02866

Members
  D05177  Nitisinone (JAN/USAN/INN)  <JP/US>
  Diclofenac
  D07816  Diclofenac (USAN/INN)
  D00903  Diclofenac potassium (USP)  <US>
  D00904  Diclofenac sodium (JP19/USP)  <JP/US>
  D07817  Diclofenac diethylamine
  D07818  Diclofenac epolamine  <US>
  D07819  Diclofenac calcium
  D09569  Ezogabine (USAN); Retigabine (INN)
  D01209  Novobiocin sodium (JAN/USP)
  D01331  Betamipron (JP19/INN)
